Organism: Mus musculus

Receptors in cell-cell communication lists:
1. Ntrk1 (High affinity nerve growth factor receptor): listed by OmniPath ligrecextra; stimulation; PMID 10985348, 7616616, 7972023, 10207144, 1280261, 11238898, 11150291, 1850821, 10490030, 7510697, 25708205, 7836442, 11425862, 8155326, 1849459, 8356095, 8382740, 1850549, 9099755, 9927421, 10235685
2. Ntrk2 (BDNF/NT-3 growth factors receptor): listed by OmniPath ligrecextra; stimulation; PMID 9927421, 10207144, 1375038
3. Ntrk3 (NT-3 growth factor receptor): listed by OmniPath ligrecextra; stimulation; PMID 9927421

Ligand: Ngfr
Protein name: Tumor necrosis factor receptor superfamily member 16